A KEGG ortholog group

Functional classification:
  KEGG Orthology (KO) > Brite Hierarchies > Protein families: genetic information processing > Ubiquitin system
  Ubiquitin system > Ubiquitin ligases (E3) > Multi subunit type E3 > SCF complex > Target recognizing subunit (F-box)

The ortholog described above: F-box protein 40
KEGG ortholog K10315
Symbol: FBXO40

Genes in model organisms:
  Homo sapiens (human): FBXO40
  Mus musculus (house mouse): Fbxo40
  Rattus norvegicus (rat): Fbxo40
  Danio rerio (zebrafish): fbxo40.1, fbxo40.2, 794432

References:
  Ye J et al. FBXO40, a gene encoding a novel muscle-specific F-box protein, is upregulated in denervation-related muscle atrophy. Gene 404:53-60 (2007) PMID:17928169
